2,2-dialkylglycine decarboxylase (pyruvate)
KEGG ortholog K00596
EC: 4.1.1.64

Functional classification
- KEGG Orthology (KO) > Brite Hierarchies > Protein families: metabolism > Amino acid related enzymes
- Enzymes > 4. Lyases > 4.1  Carbon-carbon lyases > 4.1.1  Carboxy-lyases > 4.1.1.64  2,2-dialkylglycine decarboxylase (pyruvate)
- Amino acid related enzymes > Aminotransferase (transaminase) > Class III

Cross-references
- GO: 0047432

References
- Keller JW et al. Pseudomonas cepacia 2,2-dialkylglycine decarboxylase. Sequence and expression in Escherichia coli of structural and repressor genes. J Biol Chem 265:5531-9 (1990) PMID:2180928
